Type: protein
Organism: Homo sapiens

Targets:
1. [this protein] is a component of U1 snRNP complex (complex). PMID 30765414
2. [this protein] is a component of U2 snRNP complex (complex). PMID 30765414
3. [this protein] is a component of U4/U6.U5 snRNP complex (complex). PMID 30765414

Regulator: SNRPD1
Identifier: P62314
Protein name: Small nuclear ribonucleoprotein Sm D1